BRF2 (BRF2, subunit of RNA polymerase III transcription initiation factor, BRF1-like)
Signalling relations curated in SPIKE. Organism: Homo sapiens.

Member of: TFIIIB-Type 3 Promoter Selective Complex (complex)
Interacts with: COPG1 (Y2H) [PMID 17145710, 17353931]; XPO7 (Y2H) [PMID 17145710, 17353931]; CLASP2 (Y2H) [PMID 17145710]; DDX20 (Y2H) [PMID 17145710, 17353931]; KDELR1 (Y2H) [PMID 17145710, 17353931]; GCN1 (Y2H) [PMID 17145710, 17353931]; TNPO3 (Y2H) [PMID 17145710, 17353931]; MMS19 (Y2H) [PMID 17145710, 17353931]; AIFM1 (Y2H) [PMID 17145710, 17353931]; HSD17B11 (Y2H) [PMID 17145710, 17353931]; ATAD3A (Y2H) [PMID 17145710, 17353931]; ATP2A3 (Y2H) [PMID 17145710]; SF3B1 (Y2H) [PMID 17145710, 17353931]; PDHB (Y2H) [PMID 17145710, 17353931]; SCGB3A1 (IP) [PMID 17353931]; MYO1B (Y2H) [PMID 17145710, 17353931]; HLTF (Y2H) [PMID 17145710, 17353931]; SSR1 (Y2H) [PMID 17145710, 17353931]; SSR3 (Y2H) [PMID 17145710, 17353931]; NUP93 (Y2H) [PMID 17145710, 17353931]; SURF4 (Y2H) [PMID 17145710]; TBP (IP) [PMID 16713569, 17353931]; GEMIN4 (Y2H) [PMID 17145710, 17353931]; DPM1 (Y2H) [PMID 17145710, 17353931]; COPB2 (Y2H) [PMID 17145710]
Interacts with: SLC3A2 (Y2H) [PMID 17145710, 17353931]; ZW10 (Y2H) [PMID 17145710]; ARL1 (Y2H) [PMID 17145710]; OTUD4 (Y2H) [PMID 17145710, 17353931]; DNAAF5 (Y2H) [PMID 17145710, 17353931]; CCDC59 (Y2H) [PMID 17145710, 17353931]; HACD3 (Y2H) [PMID 17145710, 17353931]; MCM7 (Y2H) [PMID 17145710, 17353931]; MARS1 (Y2H) [PMID 17145710, 17353931]; NOC2L (Y2H) [PMID 17145710]; TMEM147 (Y2H) [PMID 17145710]; PCID2 (Y2H) [PMID 17145710]; UNC45A (Y2H) [PMID 17145710, 17353931]; FANCI (Y2H) [PMID 17145710, 17353931]; SMPD4 (IP) [PMID 17353931]; TTC27 (Y2H) [PMID 17145710]; IPO4 (Y2H) [PMID 17145710, 17353931]; MTFP1 (IP) [PMID 17353931]; PDS5A (IP) [PMID 17353931]; OBI1 (IP) [PMID 17353931]; HSPB1 (Y2H) [PMID 17145710]; HSPB2 (IP) [PMID 17353931]; ABCD3 (Y2H) [PMID 17145710, 17353931]; XPO6 (Y2H) [PMID 17145710, 17353931]; TMEM33 (Y2H) [PMID 17145710, 17353931]
Interacts with: XPO4 (Y2H) [PMID 17145710, 17353931]; PSMD3 (Y2H) [PMID 17145710]; SRPRB (Y2H) [PMID 17145710]